Reaction: 9-carboxy-3-hydroxynonanoyl-coa = trans-9-carboxynon-2-enoyl-coa + H2O
Not balanced or not checked.
Compounds:
- 9-carboxy-3-hydroxynonanoyl-coa (MNXM10469; seedM:cpd16605)
- trans-9-carboxynon-2-enoyl-coa (MNXM13096; seedM:cpd16604)
- H2O (WATER; mnx:WATER), H2O, charge 0, SMILES [H]O[H]

The same reaction in each source database:
- ModelSEED: H2O + trans-9-carboxynon-2-enoyl-coa = 9-carboxy-3-hydroxynonanoyl-coa

Names: dicarboxylate enoyl-coa hydratase (c10:0); C10:0-CARBOXY2ENOYLCOA-HYDRATASE-RXN

Source identifiers: ModelSEED rxn12250
MetaNetX MNXR136838
